Relations of Homo sapiens ZNF101 in Comparative Toxicogenomics Database, through Pathway Commons
Gene-to-gene relations here were derived automatically, often by joining two papers through a shared chemical. They need not mean that one gene acts on the other.

ZNF101 has its expression controlled by INS [PMID 28628672]; NOG [PMID 27188386].
ZNF101 is affected by 3-isobutyl-1-methyl-7H-xanthine [PMID 28628672]; N(alpha)-methyl-L-tryptophan [PMID 31054353]; acrylamide [PMID 32763439]; amiodarone [PMID 19774075]; benzo[a]pyrene [PMID 26238291, 27901495]; bisphenol F [PMID 28628672]; butanal [PMID 26079696]; copper(II) sulfate [PMID 19549813]; cyclosporin A [PMID 25562108]; dexamethasone [PMID 28628672]; dorsomorphin [PMID 27188386]; formaldehyde [PMID 20655997]; indometacin [PMID 28628672]; methyl methanesulfonate [PMID 23649840]; nickel atom [PMID 24768652]; niclosamide [PMID 36318118]; ozone [PMID 35430440]; phenylmercury acetate [PMID 26272509, 27188386]; sunitinib [PMID 31533062]; trichostatin A [PMID 24935251, 26272509, 27188386]; urethane [PMID 28818685]; valproic acid [PMID 27188386, 28001369].